NOTCH2NLA (notch 2 N-terminal like)
Signalling relations curated in SPIKE. Organism: Homo sapiens.

- Interacts with: UBQLN4 (IP) [PMID 16713569]